EC 3.5.1.9: arylformamidase (BRENDA) (part 2 of 2)
Reaction: N-formyl-L-kynurenine + H2O = formate + L-kynurenine

Ki:
- inhibition kinetics, overview; Drosophila melanogaster [Han 2012]
- 0.024 mM for bromphenol blue (after 5 min preincubation); Gallus gallus [Seifert 1979]
- 0.1 mM for Hg2+; Sus scrofa [Shinohara 1977]
- 0.18 mM for Na-bisulfite; Bos taurus [Serrano 1991a]
- 0.18 mM for NaHSO3; Bos taurus [Serrano 1991a]
- 0.25 mM for L-kynurenine; Rattus sp. [Menge 1979]
- 0.32 mM for Na-bisulfite; Streptomyces parvulus [Katz 1987]
- 0.32 mM for NaHSO3; Oncorhynchus mykiss [Serrano 1991a]
- 10 mM for ascorbate; Bos taurus [Serrano 1991a]
- 5.24 mM for L-tryptophan (non-competitive inhibition); Oncorhynchus mykiss [Serrano 1991a]
- 8 mM for 3-hydroxy-DL-kynurenine; Oncorhynchus mykiss [Serrano 1991a]

KM:
- Michaelis-Menten kinetics; Pseudomonas aeruginosa, Burkholderia cenocepacia, Bacillus anthracis [Diaz-Saez 2014]
- 0.05 mM for N-formyl-L-kynurenine; Rattus sp. [Shinohara 1970]
- 0.06 mM for N-formyl-L-kynurenine; Rattus sp. [Menge 1979]
- 0.11 mM for N-formyl-L-kynurenine; Neurospora crassa [Jakoby 1954]
- 0.14 mM for N-formyl-L-kynurenine; Gallus gallus [Seifert 1979, Bailey 1974]
- 0.18 mM for N-formyl-L-kynurenine; Rattus sp., Saccharomyces cerevisiae [Tsuda 1974, Wogulis 2008]
- 0.18 mM for N-formyl-L-kynurenine (pH 7.4, native wild-type enzyme); Mus musculus [Pabarcus 2005]
- 0.19 mM for N-formyl-L-kynurenine (pH 7.4, recombinant wild-type enzyme); Mus musculus [Pabarcus 2005]
- 0.21 mM for N-formylanthranilic acid; Rattus sp. [Shinohara 1970]
- 0.23 mM for N-formyl-L-kynurenine (pH 7.4, temperature not specified in the publication, recombinant His6-tagged enzyme); Streptomyces coelicolor [Zummo 2012]
- 0.28 mM for N-formyl-L-kynurenine; Oncorhynchus mykiss [Serrano 1991b]
- 0.31 mM for N-formyl-L-kynurenine (formamidase II); Streptomyces parvulus [Katz 1987]
- 0.32 mM for N-formyl-L-kynurenine (pH 7.4, 22°C, recombinant enzyme); Drosophila melanogaster [Han 2012]
- 0.34 mM for N-formyl-L-kynurenine (formamidase I); Streptomyces parvulus [Katz 1987]
- 0.39 mM for N1,Nalpha-diformyl-L-kynurenine; Gallus gallus [Seifert 1979]
- 0.4 mM for 5-hydroxy-DL-kynurenine; Rattus sp. [Tsuda 1974]
- 0.4 mM for N-formyl-L-kynurenine (pH 7.4, 25°C, recombinant enzyme); Bacillus anthracis [Diaz-Saez 2014]
- 0.45 mM for N-formyl-DL-kynurenine; Oncorhynchus mykiss [Serrano 1991b]
- 0.57 mM for N-formyl-L-kynurenine (pH 7.4, 25°C, recombinant enzyme); Burkholderia cenocepacia [Diaz-Saez 2014]
- 0.57 mM for N-formylanthranilic acid; Rattus sp. [Menge 1979]
- 0.78 mM for N-formyl-L-kynurenine; Bos taurus [Serrano 1991b]
- 0.83 mM for N-formyl-L-kynurenine (formamidase II); Drosophila melanogaster [Moore 1975]
- 0.98 mM for N-formyl-L-kynurenine (pH 7.4, 25°C, recombinant enzyme); Pseudomonas aeruginosa [Diaz-Saez 2014]
- 1 mM for 2-Chloro-N-(1-naphthyl)acetamide; Gallus gallus [Seifert 1979]
- 1.87 mM for N-formyl-L-kynurenine (formamidase I); Drosophila melanogaster [Moore 1978]
- 1.9 mM for N-formyl-L-kynurenine (formamidase I); Ogataea henricii [Bode 1979a]
- 2.2 mM for N-formyl-L-kynurenine (formamidase II); Ogataea henricii [Bode 1979a]
- 2.31 mM for N-formyl-L-kynurenine (formamidase II); Drosophila melanogaster [Moore 1978]
- 2.5 mM for N-formyl-o-aminonitrobenzene; Neurospora crassa [Jakoby 1954]
- 2.8 mM for N-formyl-o-aminoacetophenone; Neurospora crassa [Jakoby 1954]
- 3.3 mM for N-formylanthranilic acid; Neurospora crassa [Jakoby 1954]
- 5 mM for N-formyl-L-kynurenine (formamidase I); Drosophila melanogaster [Moore 1975]
- 7.7 mM for N-formyl-m-aminobenzoic acid; Neurospora crassa [Jakoby 1954]
- 8.1 mM for N-formyl-o-aminoacetophenone; Gallus gallus [Seifert 1979]

kcat:
- 114.2 s-1 for N-formyl-L-kynurenine (pH 7.4, 25°C, recombinant enzyme); Pseudomonas aeruginosa [Diaz-Saez 2014]
- 161 s-1 for N-formyl-L-kynurenine; Saccharomyces cerevisiae [Wogulis 2008]
- 26.4 s-1 for N-formyl-L-kynurenine (pH 7.4, 22°C, recombinant enzyme); Drosophila melanogaster [Han 2012]
- 43.94 s-1 for N-formyl-L-kynurenine (pH 7.4, 25°C, recombinant enzyme); Burkholderia cenocepacia [Diaz-Saez 2014]
- 50.56 s-1 for N-formyl-L-kynurenine (pH 7.4, 25°C, recombinant enzyme); Bacillus anthracis [Diaz-Saez 2014]

kcat/KM:
- 116.5 mM-1 s-1 for N-formyl-L-kynurenine (pH 7.4, 25°C, recombinant enzyme); Pseudomonas aeruginosa [Diaz-Saez 2014]
- 126.4 mM-1 s-1 for N-formyl-L-kynurenine (pH 7.4, 25°C, recombinant enzyme); Bacillus anthracis [Diaz-Saez 2014]
- 77.1 mM-1 s-1 for N-formyl-L-kynurenine (pH 7.4, 25°C, recombinant enzyme); Burkholderia cenocepacia [Diaz-Saez 2014]
- 82.5 mM-1 s-1 for N-formyl-L-kynurenine (pH 7.4, 22°C, recombinant enzyme); Drosophila melanogaster [Han 2012]

Specific activity:
- determination of kynurenine pathway metabolites concentrations in plasma of wild-type and mutant mice; Mus musculus [Dobrovolsky 2005]
- 0.00002 µmol/min/mg (liver knockout mutant enzyme); Mus musculus [Dobrovolsky 2005]
- 0.00087 µmol/min/mg (kidney knockout mutant enzyme); Mus musculus [Dobrovolsky 2005]
- 0.0038 µmol/min/mg (kidney heterozygous mutant enzyme); Mus musculus [Dobrovolsky 2005]
- 0.0067 µmol/min/mg (kidney wild-type enzyme); Mus musculus [Dobrovolsky 2005]
- 0.0083 µmol/min/mg (liver heterozygous mutant enzyme); Mus musculus [Dobrovolsky 2005]
- 0.0156 µmol/min/mg (liver wild-type enzyme); Mus musculus [Dobrovolsky 2005]
- 0.26 µmol/min/mg (formamidase I); Drosophila melanogaster [Moore 1975]
- 0.33 µmol/min/mg; Sus scrofa [Shinohara 1977]
- 0.48 µmol/min/mg (formamidase II); Drosophila melanogaster [Moore 1975]
- 0.59 µmol/min/mg; Ogataea henricii [Bode 1979a]
- 0.8 µmol/min/mg; Rattus sp. [Tsuda 1974]
- 1304 µmol/min/mg; Oncorhynchus mykiss [Serrano 1991b]
- 22.8 µmol/min/mg; Rattus sp. [Shinohara 1970]
- 26.8 µmol/min/mg (formamidase II); Streptomyces parvulus [Katz 1987, Brown 1986]
- 3 µmol/min/mg (pH 7.4, temperature not specified in the publication, purified recombinant His6-tagged enzyme); Streptomyces coelicolor [Zummo 2012]
- 3.5 µmol/min/mg (1 mM N-formyl-L-kynurenine, pH 7.4, 37°C); Cupriavidus metallidurans [Kurnasov 2003]
- 303 µmol/min/mg; Rattus sp. [Arndt 1973]
- 346 µmol/min/mg; Rattus sp. [Menge 1979]
- 4.7 µmol/min/mg (1 mM N-formyl-L-kynurenine, pH 7.4, 37°C); Pseudomonas aeruginosa [Kurnasov 2003]
- 42 µmol/min/mg (purified recombinant wild-type enzyme); Mus musculus [Pabarcus 2005]
- 425 µmol/min/mg; Bos taurus [Serrano 1991b]
- 5.9 µmol/min/mg (1 mM N-formyl-L-kynurenine, pH 7.4, 37°C); Bacillus cereus [Kurnasov 2003]
- 8.33 µmol/min/mg (formamidase I); Streptomyces parvulus [Katz 1987, Brown 1986]
- 80.4 µmol/min/mg; Gallus gallus [Bailey 1974]

Function:
- active site structure analysis, overview. The enzyme contains a crowded binuclear zinc catalytic site primed to generate a potent nucleophile, the substrate itself may be conformationally restricted to assist binding in the confined space of the active site and for subsequent processing; Pseudomonas aeruginosa, Burkholderia cenocepacia [Diaz-Saez 2014]
- active site structure, enzyme ligand binding, and catalytic mechanism, molecular docking study, structure modeling, overview; Drosophila melanogaster [Han 2012]
- sequence comparisons. Active site structure analysis, overview. The enzyme contains a crowded binuclear zinc catalytic site primed to generate a potent nucleophile, the substrate itself may be conformationally restricted to assist binding in the confined space of the active site and for subsequent processing; Bacillus anthracis [Diaz-Saez 2014]
- evolution (the enzyme belongs to the alpha/beta hydrolase fold family); Drosophila melanogaster [Han 2012]
- evolution (the enzyme differs between eukaryotes and prokaryotes); Pseudomonas aeruginosa, Burkholderia cenocepacia, Bacillus anthracis [Diaz-Saez 2014]
- malfunction (organophosphorus insecticide (OPI) interfer in ovo with the second step of L-tryptophan to NAD+ biosynthesis by inhibiting kynurenine formamidase. Its inhibition due to the teratogen dicrotophos occurs in yolk sac membranes during the period of embryo highest susceptibility to OPI teratogens in contrast to delayed and lower inhibition caused by the nonteratogen methyl parathion. Both OPI affect liver kynurenine formamidase in a similar manner. The onsets of liver enzyme inhibition are delayed by about two days and occur at the time of the reduced embryo susceptibility to teratogens. The early disruption of L-tryptophan metabolism and higher inhibition of kynurenine formamidase in yolk sac membranes may be the factors that determine action of OPI as teratogens in chicken embryos); Gallus gallus [Seifert 2017]
- metabolism (second enzyme in the kynurenine pathway of tryptophan metabolism); Drosophila melanogaster [Han 2012]
- metabolism (the enzyme catalyzes the second step of the biosynthesis of NAD+ from L-tryptophan); Gallus gallus [Seifert 2017]
- metabolism (the enzyme forms part of the kynurenine pathway which metabolises tryptophan to anthranilate. The kynurenine pathway is a critical source of anthranilate and signalling molecules that may regulate Burkholderia pseudomallei virulence); Burkholderia pseudomallei [Butt 2016]
- metabolism (the enzyme is involved in the L-tryptophan to NAD+ pathway. Kynurenine formamidase of the Trp to NAD+ metabolism in yolk sac membranes and not in livers is the primary candidate target for organophosphorus insecticide teratogens in NAD-associated teratogenesis in chicken embryos. In ovo treatment of the embryos with organophosphorus insecticide teratogens interferes with the Trp to NAD+ metabolism at the second step of the pathway catalyzed by kynurenine formamidase in both yolk sac membranes and embryo livers. The early disruption of Trp metabolism and higher inhibition of kynurenine formamidase may be the factors that determine action of organophosphorus insecticide teratogens as teratogens in chicken embryos); Gallus gallus [Seifert 2017]
- metabolism (the enzyme is involved in the tryptophan-to-anthranilate pathway); Streptomyces coelicolor [Zummo 2012]
- metabolism (the second stage of tryptophan catabolism is catalysed by kynurenine formamidase); Pseudomonas aeruginosa, Burkholderia cenocepacia, Bacillus anthracis [Diaz-Saez 2014]
- physiological function (maintaining or regulating kynurenine metabolism through the molecular and biochemical regulation of the enzyme, overview); Drosophila melanogaster [Han 2012]

Expression:
- up-regulated (kynurenine formamidase shows enhanced expression in the forewing band of Heliconius melpomene during forewing ommochrome pigmentation with highest levels of expression in LM wings, and specifically in the distal wing region. Kynurenine formamidase is also upregulated in the early melanin band region); Heliconius melpomene [Ferguson 2009]
- up-regulated (tryptophan positively affects kynB transcription); Streptomyces coelicolor [Zummo 2012]

Localisation:
- cytoplasm; Rattus sp. [Arndt 1973]
- cytosol; Mus musculus [Pabarcus 2005]
- intracellular; Streptomyces parvulus [Katz 1987, Brown 1986, Brown 1980]
- membrane (from embryo yolk sac); Gallus gallus [Seifert 2017]

Source tissue:
- brain; Rattus sp., Rattus norvegicus, Equus caballus [Tsuda 1974, Gonzalez Esquivel 2017]
- cell culture; Cyberlindnera jadinii, Saccharomyces cerevisiae, Yarrowia lipolytica, Meyerozyma guilliermondii, Rhodotorula toruloides, Rhodotorula mucilaginosa, Ogataea henricii, Cyberlindnera fabianii, Rhodotorula sphaerocarpa, Neurospora crassa [Bode 1979b, Jacobson 1978, Moore 1975, Jakoby 1954]
- cell culture (decreasing formamidase synthesis in presence of anthranilic acid, p-aminobenzoic acid, 3-hydroxyanthranilic acid, kynurenine or 3-hydroxykynurenine); Ogataea henricii [Bode 1979a]
- egg; Gallus gallus [Seifert 2017]
- embryo; Gallus gallus [Seifert 2017]
- embryo (from chicken eggs); Gallus gallus [Seifert 2017]
- kidney; Mus musculus [Dobrovolsky 2005]
- liver; Bos taurus, Oncorhynchus mykiss, Gallus gallus, Rattus sp., Cavia porcellus, Sus scrofa, Oryctolagus cuniculus, Mus musculus, Lithobates pipiens, Rattus norvegicus, Equus caballus [Serrano 1991a, Serrano 1991b, Seifert 1979, Menge 1979, Shinohara 1977, Moore 1975, Bailey 1974, Arndt 1973, Shinohara 1970, Santti 1969, Santti 1968, Mehler 1950, Pabarcus 2005, Gonzalez Esquivel 2017]
- liver (embryo); Gallus gallus [Seifert 2017]
- liver (from chicken eggs); Gallus gallus [Seifert 2017]
- liver (high activity); Mus musculus [Dobrovolsky 2005]
- mycelium (2 forms: formamidase I, formamidase II); Streptomyces parvulus [Katz 1987, Brown 1986]
- mycelium (temporal expression and extent of formamidase II due to synthesis of components of actinomycin-synthesizing enzymes); Streptomyces parvulus [Brown 1980]
- vitelline membrane; Gallus gallus [Seifert 2013]
- yolk sac (membranes, of chicken eggs); Gallus gallus [Seifert 2017]

Variants:
- construction of heterozygous and knockout enzyme-deficient mutants, inactivation through the removal of a shared bidirectional promoter region regulating expression of the Afmid gene and the thymidine kinase gene, phenotype overview, Afmid knockout mice show 13% residual enzyme activity in kidney due to a distinct enzyme activity; Mus musculus [Dobrovolsky 2005]
- D247A (site-directed mutagenesis, inactive mutant); Mus musculus [Pabarcus 2005]
- H279A (site-directed mutagenesis, inactive mutant); Mus musculus [Pabarcus 2005]
- S162A (site-directed mutagenesis, inactive mutant); Mus musculus [Pabarcus 2005]

Subunits:
- x * 34229, sequence calculation; Mus musculus [Pabarcus 2005]
- dimer (2 * 30000, SDS-PAGE); Gallus gallus [Bailey 1974]
- dimer (2 * 34000, formamidase I, SDS-PAGE); Drosophila melanogaster [Moore 1978]
- dimer (2 * 40000, about, recombinant enzyme, SDS-PAGE); Pseudomonas aeruginosa, Burkholderia cenocepacia, Bacillus anthracis [Diaz-Saez 2014]
- monomer (1 * 35500, SDS-PAGE); Rattus sp. [Arndt 1973]

Molecular weight:
- 25000 Da (formamidase II, gel filtration); Yarrowia lipolytica [Bode 1979b]
- 27000 Da (formamidase II, gel filtration); Streptomyces parvulus [Katz 1987, Brown 1986]
- 28000 Da (formamidase II, gel filtration); Ogataea henricii [Bode 1979a, Bode 1979b]
- 29000 Da (formamidase II, gel filtration); Meyerozyma guilliermondii, Rhodotorula toruloides, Rhodotorula sphaerocarpa [Bode 1979b]
- 30000 Da (2 * 30000, SDS-PAGE); Gallus gallus [Bailey 1974]
- 30000 Da (formamidase II, gel filtration); Rhodotorula toruloides, Rhodotorula mucilaginosa [Bode 1979b]
- 30500 Da (formamidase II, gel filtration); Lithobates pipiens [Moore 1975]
- 31000 Da (formamidase II, gel filtration); Drosophila melanogaster [Moore 1978, Moore 1975]
- 31700 Da (gel filtration); Oncorhynchus mykiss [Serrano 1991b]
- 34000 Da (2 * 34000, formamidase I, SDS-PAGE); Drosophila melanogaster [Moore 1978]
- 34229 Da (x * 34229, sequence calculation); Mus musculus [Pabarcus 2005]
- 34700 Da (gel filtration); Rattus sp. [Arndt 1973]
- 34900 Da (SDS-PAGE); Rattus sp. [Menge 1979]
- 35500 Da (1 * 35500, SDS-PAGE); Rattus sp. [Arndt 1973]
- 36000 Da (formamidase II, gel filtration); Mus musculus [Moore 1975]
- 36500 Da (formamidase II, gel filtration); Drosophila virilis [Moore 1975]
- 40000 Da (2 * 40000, about, recombinant enzyme, SDS-PAGE); Pseudomonas aeruginosa, Burkholderia cenocepacia, Bacillus anthracis [Diaz-Saez 2014]
- 42600 Da (gel filtration); Bos taurus [Serrano 1991b]
- 43000 Da (formamidase I, gel filtration); Streptomyces parvulus [Katz 1987, Brown 1986]
- 54000 Da (formamidase I, gel filtration); Yarrowia lipolytica, Cyberlindnera fabianii [Bode 1979b]
- 56000 Da (formamidase I, gel filtration); Ogataea henricii, Cyberlindnera jadinii, Saccharomyces cerevisiae [Bode 1979a, Bode 1979b]
- 57000 Da (formamidase I, gel filtration); Rhodotorula toruloides [Bode 1979b]
- 58000 Da (formamidase I, gel filtration); Meyerozyma guilliermondii, Rhodotorula toruloides, Rhodotorula sphaerocarpa [Bode 1979b]
- 58500 Da (formamidase I, gel filtration); Saccharomyces cerevisiae [Moore 1975]
- 59000 Da (formamidase I, gel filtration); Meyerozyma guilliermondii, Rhodotorula mucilaginosa, Gallus gallus, Bos taurus [Bode 1979b, Moore 1975]
- 59000 Da (gel filtration); Gallus gallus [Bailey 1974]
- 60000 Da; Gallus gallus [Moore 1975]
- 60000 Da (formamidase I, gel filtration); Drosophila melanogaster, Musca domestica, Drosophila virilis [Moore 1978, Moore 1975]
- 60000 Da (gel filtration); Gallus gallus [Seifert 1979]
- 80000 Da (about, recombinant enzyme, native PAGE); Pseudomonas aeruginosa, Burkholderia cenocepacia, Bacillus anthracis [Diaz-Saez 2014]

pH optimum:
- 5.5-7 (formamidase II); Ogataea henricii [Bode 1979a]
- 5.5-8.5; Rattus sp. [Tsuda 1974]
- 5.5-9; Rattus norvegicus [Gonzalez Esquivel 2017]
- 6-9; Rattus sp. [Menge 1979]
- 6.5; Gallus gallus [Bailey 1974]
- 6.5-8 (formamidase II); Drosophila melanogaster [Moore 1975]
- 6.7-7.8 (formamidase I); Drosophila melanogaster [Moore 1975]
- 7; Oryctolagus cuniculus [Mehler 1950]
- 7 (formamidase II); Streptomyces parvulus [Katz 1987]
- 7-8 (formamidase I); Streptomyces parvulus, Ogataea henricii [Katz 1987, Bode 1979a]
- 7.3-7.8; Neurospora crassa [Jakoby 1954]
- 7.4 (assay at); Mus musculus, Streptomyces coelicolor, Drosophila melanogaster, Pseudomonas aeruginosa, Burkholderia cenocepacia, Bacillus anthracis, Gallus gallus [Dobrovolsky 2005, Pabarcus 2005, Zummo 2012, Han 2012, Diaz-Saez 2014, Seifert 2017]
- 7.7; Oncorhynchus mykiss [Serrano 1991b]
- 8; Bos taurus [Serrano 1991b]
- 8.5; Sus scrofa [Shinohara 1977]

pH range:
- 5.5-9 (optimum range); Rattus sp. [Shinohara 1970]
- 6-8.5 (active within); Gallus gallus [Bailey 1974]
- 6.2-9.3 (high activity within); Gallus gallus [Seifert 1979]
- 6.5-11 (high activity within); Oncorhynchus mykiss [Serrano 1991b]
- 6.5-7.5 (high activity within); Bos taurus [Serrano 1991b]

Temperature optimum:
- 22 °C (assay at); Drosophila melanogaster [Han 2012]
- 25 °C (assay at); Pseudomonas aeruginosa, Burkholderia cenocepacia, Bacillus anthracis [Diaz-Saez 2014]
- 30 °C (formamidase II); Streptomyces parvulus [Katz 1987]
- 37 °C (assay at); Gallus gallus [Seifert 2017]
- 40 °C; Bos taurus, Oncorhynchus mykiss [Serrano 1991b]
- 50 °C (formamidase I); Streptomyces parvulus [Katz 1987]
- 60 °C; Rattus sp. [Arndt 1973]

Temperature range:
- 35-60 °C (activity constant within); Rattus sp. [Arndt 1973]

pI:
- spectral changes do not lead to an exact isosbestic point, which might be due to the formation of intermediates or an initial protein conformation change caused by addition of the substrate; Drosophila melanogaster [Han 2012]

pH stability:
- 3-4 (no activity); Oncorhynchus mykiss [Serrano 1991b]
- 3-4 (remaining activity: 20-50%); Bos taurus [Serrano 1991b]

Thermal stability:
- 30 °C (activity of formamidase II declines sharp at higher temperatures); Streptomyces parvulus [Katz 1987]
- 45 °C (50% activity after 40 min for formamidase I, complete inactivation for formamidase II); Ogataea henricii [Bode 1979a]
- 56 °C (30% inactivation after 2 min); Neurospora crassa [Jakoby 1954]
- 60 °C (16% remaining activity after 30 min); Oncorhynchus mykiss [Serrano 1991b]
- 60 °C (80% remaining activity after 30 min); Bos taurus [Serrano 1991b]
- 60 °C (sharp decline of activity); Rattus sp. [Arndt 1973]
- 65 °C (inactivation in 35 min); Gallus gallus [Seifert 1979]

Stability:
- formamidase I more heat-stable than formamidase II; Drosophila melanogaster [Moore 1975]
- ionic strength affects enzyme activity; Bos taurus, Oncorhynchus mykiss [Serrano 1991a]
- sensitive to repeated freezing and thawing; Gallus gallus [Bailey 1974]

Storage:
- 0-2°C, 3 weeks; Rattus sp. [Tsuda 1974]
- 4°C, 60% of activity recovered after seven months; Bos taurus [Serrano 1991b]
- 4°C, fully active within seven months; Oncorhynchus mykiss [Serrano 1991b]
- 5°C, no inactivation during prolonged storage; Gallus gallus [Bailey 1974]

Crystal structure:
- enzyme in complex with inhibitor PMSF, X-ray diffraction structure determination and analysis, molecular replacement using structure PDB ID 2PBL; Drosophila melanogaster [Han 2012]
- purified detagged recombinant enzyme, hanging drop vapour diffusion method, mixing of 4.0 mg/ml protein in 20 mM Tris-HCl, pH 7.4, and 200 mM NaCl, and 8 mM kynurenine, in a 1.1 ratio with reservoir solution containing 100 mM Tris-HCl, pH 8.5, 150 mM MgCl2, 30% w/v PEG 4000 and 1.5% v/v dioxane, final volume 0.002-0.004 ml, 20°C, 5 days, X-ray diffraction structure determination and analysis at 1.95 A resolution; Bacillus anthracis [Diaz-Saez 2014]
- purified detagged recombinant enzyme, sitting drop vapour diffusion method, mixing of 7.5 mg/ml protein in 25 mM Tris-HCl, pH 7.5, and 100 mM NaCl, and kynurenine, in a 1.1 ratio with reservoir solution containing 0.1M HEPES, pH 7.5, 20% w/v PEG 4000 and 10% v/v propan-2-ol, final volume 0.002-0.004 ml, 5 days at room temperature, X-ray diffraction structure determination and analysis at 2.37 A resolution, molecular replacement; Pseudomonas aeruginosa [Diaz-Saez 2014]
- purified detagged recombinant enzyme, sitting drop vapour diffusion method, mixing of 7.5 mg/ml protein in 25 mM Tris-HCl, pH 7.5, and 100 mM NaCl, and kynurenine, in a 1.1 ratio with reservoir solution containing 10-16% w/v PEG 3350, 5 mM CoCl2, 5 mM CdCl2, 5 mM MgCl2 and 5 mM NiCl2, final volume 0.002-0.004 ml, 5 days at room temperature, X-ray diffraction structure determination and analysis at 1.60 A resolution; Burkholderia cenocepacia [Diaz-Saez 2014]

Cloning:
- DNA and amino acid sequence determination and anlysis, expression of His6-tagged wild-type and mutant enzymes in Escherichia coli strain DH10B; Mus musculus [Pabarcus 2005]
- expressed in Escherichia coli; Saccharomyces cerevisiae [Wogulis 2008]
- expression of putative kynBAU in Escherichia coli; Cupriavidus metallidurans [Kurnasov 2003]
- gene CG9542, cloning from larvae, DNA and amino acid sequence determination and analysis, recombinant expression in Escherichia coli; Drosophila melanogaster [Han 2012]
- gene kynB or SCO3644, gene expression analysis, recombinant expression of His6-tagged enzyme in Escherichia coli strain BL21(DE3)pLysS; Streptomyces coelicolor [Zummo 2012]
- gene kynB, recombinant expression of the His6-tagged enzyme in Escherichia coli K12 strain BL21(DE3)pLysS, codon optimization; Pseudomonas aeruginosa, Burkholderia cenocepacia [Diaz-Saez 2014]
- gene kynB, sequence comparison, recombinant expression of the His6-tagged enzyme in Escherichia coli K12 strain BL21(DE3)pLysS, codon optimization; Bacillus anthracis [Diaz-Saez 2014]
- kynB gene, expression in Escherichia coli as N-terminal His6 tag fusions; Pseudomonas aeruginosa, Bacillus cereus [Kurnasov 2003]

Purification:
- native enzyme from liver cytosol, recombinant His6-tagged wild-type and mutant enzymes from Escherichia coli by anion exchange chromatography, gel filtration, and nickel affinity chromatography, to high purity, recombinant wild-type enzyme 90fold; Mus musculus [Pabarcus 2005]
- near homogeneity, chromatography techniques; Gallus gallus [Seifert 1979]
- near homogeneity, chromatography techniques, isoelectric focusing; Rattus sp. [Menge 1979]
- partial; Ogataea henricii, Rattus sp., Neurospora crassa [Bode 1979a, Tsuda 1974, Jakoby 1954]
- recombinant enzyme from Escherichia coli by affinity chromatography, ion exchange chromatography, and gel filtration; Drosophila melanogaster [Han 2012]
- recombinant His6-tagged enzyme from Escherichia coli strain BL21(DE3)pLysS by nickel affinity chromatography and gel filtration; Streptomyces coelicolor [Zummo 2012]
- recombinant His6-tagged enzyme from Escherichia coli strain BL21(DE3)pLysS by nickel affinity chromatography, cleavage of the tag by tobacco etch virus, followed by another step of nickel affinity chromatography, gel filtration of the eluate; Pseudomonas aeruginosa, Burkholderia cenocepacia, Bacillus anthracis [Diaz-Saez 2014]
- to homogeneity, chromatography steps; Rattus sp. [Shinohara 1970]
- to homogeneity, chromatography steps, isoelectric focusing; Rattus sp. [Arndt 1973]
- to homogeneity, chromatography techniques; Bos taurus, Oncorhynchus mykiss, Sus scrofa [Serrano 1991b, Shinohara 1977]
- to homogeneity, chromatography techniques, 2 forms; Streptomyces parvulus, Drosophila melanogaster [Katz 1987, Brown 1986, Moore 1975]
- to homogeneity, chromatography techniques, preparative disc gel electrophoresis; Gallus gallus [Bailey 1974]
- to homogeneity: formamidase I, partial: formamidase II, chromatography techniques; Drosophila melanogaster [Moore 1978]

Application:
- degradation (aerobic degradation of L-tryptophan); Pseudomonas aeruginosa, Bacillus cereus, Cupriavidus metallidurans [Kurnasov 2003]

Names used:
- AFMID; Mus musculus [Dobrovolsky 2005, Pabarcus 2005]
- Bna7p; Saccharomyces cerevisiae [Wogulis 2008]
- FKF; Saccharomyces cerevisiae [Wogulis 2008]
- formyl kynurenine formamidase; Saccharomyces cerevisiae [Wogulis 2008]
- formylkynurenine formamidase; Drosophila melanogaster [Han 2012]
- KFA; Pseudomonas aeruginosa, Bacillus cereus, Cupriavidus metallidurans, Streptomyces coelicolor [Kurnasov 2003, Zummo 2012]
- KFase; Gallus gallus, Drosophila melanogaster [Seifert 1979, Han 2012, Seifert 2017]
- KynB; Pseudomonas aeruginosa, Burkholderia cenocepacia, Bacillus anthracis, Burkholderia pseudomallei [Diaz-Saez 2014, Butt 2016]
- kynurenine formamidase; Mus musculus, Heliconius melpomene, Streptomyces coelicolor, Drosophila melanogaster, Pseudomonas aeruginosa, Burkholderia cenocepacia, Bacillus anthracis, Gallus gallus, Burkholderia pseudomallei [Dobrovolsky 2005, Ferguson 2009, Zummo 2012, Han 2012, Diaz-Saez 2014, Seifert 2013, Butt 2016, Seifert 2017]

References:
[Serrano 1991a] Serrano, A.E.; Nagayama, F. Inhibition studies on liver arylformamidases of rainbow trout and cattle (1991), Comp. Biochem. Physiol. B, 99, 281-285.
[Serrano 1991b] Serrano, A.E.; Nagayama, F. Purification and characterization of liver arylformamidase in rainbow trout and cattle (1991), Comp. Biochem. Physiol. B, 98, 381-387.
[Katz 1987] Katz, E.; Brown, D.; Hitchcock, M.J.M. Arylformamidase from Streptomyces parvulus (1987), Methods Enzymol., 142, 225-234.
[Brown 1986] Brown, D.; Hitchcock, M.J.M.; Katz, E Purification and characterization of kynurenine formamidase activities from Streptomyces parvulus (1986), Can. J. Microbiol., 32, 465-472.
[Brown 1980] Brown, D.D.; Hitchcock, M.J.M.; Katz, E. Evidence for a constitutive and inducible form of kynurenine formamidase in an actinomycin-producing strain of Streptomyces parvulus (1980), Arch. Biochem. Biophys., 202, 18-22.
[Seifert 1979] Seifert, J.; Casida, J.E. Inhibition and reactivation of chicken kynurenine formamidase: In vitro studies with organophosphates, N-alkylcarbamates, and phenylmethanesulfonyl fluoride (1979), Pestic. Biochem. Physiol., 12, 273-279.
[Bode 1979a] Bode, R.; Birnbaum, D. Die Formamidase von Hansenula henricii: Isolierung, Charakterisierung und Regulation multipler Formen (1979), Biochem. Physiol. Pflanz., 174, 26-38.
[Bode 1979b] Bode, R.; Birnbaum, D. Vorkommen und Verteilung multipler Formen der Formamidase bei verschiedenen Hefen (1979), Z. Allg. Mikrobiol., 19, 221-222.
[Menge 1979] Menge, U. Formamidase - Untersuchungen zu Mikroheterogenitt, katalytischen Eigenschaften und Inhibitoren (1979), Hoppe-Seyler's Z. Physiol. Chem., 360, 185-196.
[Moore 1978] Moore, G.P.; Sullivan, D.T. Biochemical and genetic characterization of kynurenine formamidase from Drosophila melanogaster (1978), Biochem. Genet., 16, 619-634.
[Jacobson 1978] Jacobson, K.B. A new substrate for formylkynurenine formamidase: N'-Nalpha-diformylkynurenine (1978), Arch. Biochem. Biophys., 186, 84-88.
[Shinohara 1977] Shinohara, R.; Ishiguro, I. New formamidase having substrate specificity for o-formylaminoacetophenone in pig liver (1977), Biochim. Biophys. Acta, 483, 409-415.
[Moore 1975] Moore, G.P.; Sullivan, D.T. The characterization of multiple forms of kynurenine formidase in Drosophila melanogaster (1975), Biochim. Biophys. Acta, 397, 468-477.
[Tsuda 1974] Tsuda, H.; Noguchi, T.; Kido, R. Formamidase in rat brain (1974), J. Neurochem., 22, 679-683.
[Bailey 1974] Bailey, C.B.; Wagner, C. Kynurenine formamidase. Purification and characterization of the adult chicken liver enzyme and immunochemical analyses of the enzyme of developing chicken (1974), J. Biol. Chem., 249, 4439-4444.
[Arndt 1973] Arndt, R.; Junge, W.; Michelsen, K.; Krisch, K. Isolation and molecular properties of formamidase from rat liver cytoplasm (1973), Hoppe-Seyler's Z. Physiol. Chem., 354, 1583-1590.
[Shinohara 1970] Shinohara, R.; Ishiguro, I. The purification and properties of formamidase from rat liver (1970), Biochim. Biophys. Acta, 198, 324-331.
[Santti 1969] Santti, R.S. Formamidase in guinea pig liver II. Effect of aliphatic alcohols (1969), Hoppe-Seyler's Z. Physiol. Chem., 350, 1279-1285.
[Santti 1968] Santti, R.; Soini, J. Kynurenine formamidase and tetrahydrofolic acid (1968), Acta Chem. Scand., 22, 3321-3323.
[Jakoby 1954] Jakoby, W.B. Kynurenine fromamidase from Neurospora (1954), J. Biol. Chem., 207, 657-663.
[Mehler 1950] Mehler, A.H.; Knox, W.E. The conversion of tryptophan to kynurenine in liver. II. The enzymatic hydrolysis of formylkynurenine (1950), J. Biol. Chem., 187, 431-438.
[Kurnasov 2003] Kurnasov, O.; Jablonski, L.; Polanuyer, B.; Dorrestein, P.; Begley, T.; Osterman, A. Aerobic tryptophan degradation pathway in bacteria: novel kynurenine formamidase (2003), FEMS Microbiol. Lett., 227, 219-227.
[Dobrovolsky 2005] Dobrovolsky, V.N.; Bowyer, J.F.; Pabarcus, M.K.; Heflich, R.H.; Williams, L.D.; Doerge, D.R.; Arvidsson, B.; Bergquist, J.; Casida, J.E. Effect of arylformamidase (kynurenine formamidase) gene inactivation in mice on enzymatic activity, kynurenine pathway metabolites and phenotype (2005), Biochim. Biophys. Acta, 1724, 163-172.
[Pabarcus 2005] Pabarcus, M.K.; Casida, J.E. Cloning, expression, and catalytic triad of recombinant arylformamidase (2005), Protein Expr. Purif., 44, 39-44.
[Wogulis 2008] Wogulis, M.; Chew, E.R.; Donohoue, P.D.; Wilson, D.K. Identification of formyl kynurenine formamidase and kynurenine aminotransferase from Saccharomyces cerevisiae using crystallographic, bioinformatic and biochemical evidence (2008), Biochemistry, 47, 1608-1621.
[Ferguson 2009] Ferguson, L.; Jiggins, C. Shared and divergent expression domains on mimetic Heliconius wings (2009), Evol. Dev., 11, 498-512.
[Zummo 2012] Zummo, F.P.; Marineo, S.; Pace, A.; Civiletti, F.; Giardina, A.; Puglia, A.M. Tryptophan catabolism via kynurenine production in Streptomyces coelicolor: identification of three genes coding for the enzymes of tryptophan to anthranilate pathway (2012), Appl. Microbiol. Biotechnol., 94, 719-728.
[Han 2012] Han, Q.; Robinson, H.; Li, J. Biochemical identification and crystal structure of kynurenine formamidase from Drosophila melanogaster (2012), Biochem. J., 446, 253-260.
[Diaz-Saez 2014] Diaz-Saez, L.; Srikannathasan, V.; Zoltner, M.; Hunter, W.N. Structures of bacterial kynurenine formamidase reveal a crowded binuclear zinc catalytic site primed to generate a potent nucleophile (2014), Biochem. J., 462, 581-589.
[Seifert 2013] Seifert, J. Structural requirements of organophosphorus insecticides (OPI) to inhibit chicken yolk sac membrane kynurenine formamidase related to OPI teratogenesis (2013), Environ. Toxicol. Pharmacol., 35, 200-206.
[Gonzalez Esquivel 2017] Gonzalez Esquivel, D.; Ramirez-Ortega, D.; Pineda, B.; Castro, N.; Rios, C.; Perez de la Cruz, V. Kynurenine pathway metabolites and enzymes involved in redox reactions (2017), Neuropharmacology, 112, 331-345 .
[Butt 2016] Butt, A.; Halliday, N.; Williams, P.; Atkins, H.S.; Bancroft, G.J.; Titball, R.W. Burkholderia pseudomallei kynB plays a role in AQ production, biofilm formation, bacterial swarming and persistence (2016), Res. Microbiol., 167, 159-167 .
[Seifert 2017] Seifert, J. Embryo yolk sac membrane kynurenine formamidase of l-tryptophan to NAD+ pathway as a primary target for organophosphorus insecticides (OPI) in OPI-induced NAD-associated avian teratogenesis (2017), Toxicol. In Vitro, 44, 357-360 .